N,N-Diethylglycine
KEGG compound C16647

Properties:
* Formula: C6H13NO2
* Exact mass: 131.0946
* Mol weight: 131.1729

Reactions:
* Lidocaine + H2O <=> 2,6-Dimethylaniline + N,N-Diethylglycine (R08300, EC 3.1.1.1)

Cross-references:
* PubChem: 51090971
* ChEBI: 80633
* NIKKAJI: J80.257C
